MNXR114671: protodeoxyviolaceinate,NADH:O2 oxidoreductase

Reaction: NADH + H(+) + O2 + protodeoxyviolaceinate = deoxyviolaceinate + NAD(+) + H2O
Mass and charge balanced.
Compounds:
- NADH (MNXM10; chebi:57945), C21H27N7O14P2, charge -2, SMILES NC(=O)C1=CN([C@@H]2O[C@H](COP(=O)([O-])OP(=O)([O-])OC[C@H]3O[C@@H](N4C=NC5=C4N=CN=C5N)[C@H](O)[C@@H]3O)[C@@H](O)[C@H]2O)C=CC1
- H(+) (MNXM1; mnx:PROTON), H, charge 1, SMILES [H+]
- O2 (MNXM735438; chebi:15379), O2, charge 0, SMILES O=O
- protodeoxyviolaceinate (MNXM97268; chebi:90907), C21H14N3O2, charge -1, SMILES O=C([O-])C1=C(C2=CNC3=C2C=CC=C3)C=C(C2=CNC3=C2C=CC=C3)N1
- deoxyviolaceinate (MNXM1372603; chebi:90910), C21H14N3O3, charge -1, SMILES O=C([O-])C1=C(C2=C(O)NC3=C2C=CC=C3)C=C(C2=CNC3=C2C=CC=C3)N1
- NAD(+) (MNXM8; chebi:57540), C21H26N7O14P2, charge -1, SMILES NC(=O)C1=CC=C[N+]([C@@H]2O[C@H](COP(=O)([O-])OP(=O)([O-])OC[C@H]3O[C@@H](N4C=NC5=C4N=CN=C5N)[C@H](O)[C@@H]3O)[C@@H](O)[C@H]2O)=C1
- H2O (WATER; mnx:WATER), H2O, charge 0, SMILES [H]O[H]
EC numbers: 1.14.13.224 (violacein synthase)

The same reaction in each source database:
- KEGG R11374 (protodeoxyviolaceinate,NADH:O2 oxidoreductase): Protodeoxyviolaceinic acid + Oxygen + NADH + H+ <=> Deoxyviolaceinic acid + NAD+ + H2O
- Rhea 49668: protodeoxyviolaceinate + NADH + O2 + H(+) = deoxyviolaceinate + NAD(+) + H2O
